hif1an (ZFIN:ZDB-GENE-030826-19)
GO-CAM causal activity model. Organism: Danio rerio.

Annotated activities:
- hif1an acts causally upstream of or within negative regulation of vasculature development [mutant phenotype: PMID 25347788]
- hif1an acts causally upstream of or within regulation of vascular endothelial growth factor receptor signaling pathway [genetic interaction: PMID 25347788]